A drug

[Properties]
Formula: C39H68N2O8
Exact mass: 692.4976
Mol weight: 692.96

[Efficacy]
Analgesic

Name of this drug: Coleneuramide (USAN)
KEGG drug D09404

[Comment]
cholestane amide conjugate
Treatment of diabetic neuropathy

[Cross-references]
CAS: 204200-47-5
PubChem: 96026084
LigandBox: D09404
